Pathway figure: O-GlcNAcylation regulates oxidative stress signaling pathways
Paper: Functional crosstalk among oxidative stress and O-GlcNAc signaling pathways. Po-Han Chen, et al. Glycobiology. 2018 Aug;28(8):556-564. PMC6054262, Fig. 1
Automatic matches of the figure's words to Homo sapiens gene names (unchecked): CUL3, KEAP1, OGA, RELA, FOXO4, FOXO1, GCLM, HMOX1, NQO1, GCLC, FTH1, SQSTM1, ME1, SLC7A11, TXNRD1, AKR1B10, GSTA4, PSMB2, AKR1C3, VHL, G6PD, MDM2

Caption: O-GlcNAcylation regulates oxidative stress signaling pathways. Summary of selected connections among O-GlcNAcylation and major redox stress signaling pathways described in the text. OGT glycosylates PFK1 and G6PD, leading to the inhibition of glycolysis while promoting flux through the pentose phosphate pathway (PPP). O-GlcNAcylation of IKKβ and RelA/p65 enhances RelA/p65 transactivation activity. O-GlcNAcylation of p53 reduces its polyubiquitination via decreased interaction with MDM2. KEAP1 is likely constitutively O-GlcNAcylated to facilitate its interaction with CUL3 and subsequent NRF2 polyubiquitination. Upon KEAP1 deglycosylation, an NRF2-mediated antioxidant response is activated. OGT inhibition increases TCF11 protein level and target gene expression, and Nrf1a O-GlcNAcylation, stimulated by hydrogen peroxide exposure, also promotes its transcriptional activation. OGT inhibition increases HIF-1α polyubiquitination by VHL, suppressing HIF-1α signaling, whereas OGT overexpression increases the expression of the HIF-1α target gene GLUT1. FoxO4 O-GlcNAcylation is enhanced upon hydrogen peroxide treatment and FoxO1 O-GlcNAcylation promotes expression of stress response genes. Please see text for details and references.
